steroid Delta-isomerase
Rhea reaction RHEA:14709

Enzyme classification: EC 5.3.3.1, steroid Delta-isomerase
Equation: a 3-oxo-Delta(5)-steroid = a 3-oxo-Delta(4)-steroid
Left side:
- a 3-oxo-Delta(5)-steroid [3-oxo-Δ5-steroid]: CHEBI:47907; formula C19H27OR, charge 0; SMILES *C1CCC2C3CC=C4CC(=O)CCC4(C)C3CCC12C
Right side:
- a 3-oxo-Delta(4)-steroid [3-oxo-Δ4 steroid]: CHEBI:47909; formula C19H27OR, charge 0; SMILES *C1CCC2C3CCC4=CC(=O)CCC4(C)C3CCC12C
Reaction SMILES (left to right): *C1CCC2C3CC=C4CC(=O)CCC4(C)C3CCC12C>>*C1CCC2C3CCC4=CC(=O)CCC4(C)C3CCC12C
Status: approved, chemically balanced.
Gene Ontology function: GO:0004769 steroid Delta-isomerase activity
Cross-references: KEGG R02644; MetaCyc STEROID-DELTA-ISOMERASE-RXN
General form of 4 reaction(s):
- cholest-5-en-3-one = cholest-4-en-3-one (RHEA:32187)
- pregn-5-ene-3,20-dione = progesterone (RHEA:43928)
- androst-5-ene-3,17-dione = androst-4-ene-3,17-dione (RHEA:43936)
- 17beta-hydroxy-androst-5-en-3-one = testosterone (RHEA:56936)

Enzymes curated in Swiss-Prot (28 proteins, 21 organisms):
- Homo sapiens (Human): HSD3B1, 3 beta-hydroxysteroid dehydrogenase/Delta 5-->4-isomerase type 1 (P14060; experimental; PMID:1401999); HSD3B2, 3 beta-hydroxysteroid dehydrogenase/Delta 5-->4-isomerase type 2 (P26439; curator inference; PMID:25322271)
- Mycobacterium tuberculosis (strain ATCC 25618 / H37Rv): Rv1106c, 3 beta-hydroxysteroid dehydrogenase/Delta 5-->4-isomerase (P9WQP7; experimental; PMID:17630785)
- Rattus norvegicus (Rat): Hsd3b1, 3 beta-hydroxysteroid dehydrogenase/Delta 5-->4-isomerase type 1 (P22071; experimental; PMID:1537836); Hsd3b, 3 beta-hydroxysteroid dehydrogenase/Delta 5-->4-isomerase type 2 (P22072); Hsd3b6, 3 beta-hydroxysteroid dehydrogenase/Delta 5-->4-isomerase type 4 (Q62878)
- Bos taurus (Bovine): HSD3B, 3 beta-hydroxysteroid dehydrogenase/Delta 5-->4-isomerase (P14893)
- Caenorhabditis elegans: hsd-1, 3beta-hydroxysteroid dehydrogenase/Delta(5)-Delta(4) isomerase 1 (Q9XWF0; physiological direction left-to-right; curator inference; PMID:18495818)
- Canis lupus familiaris (Dog) (Canis familiaris): HSD3B, 3 beta-hydroxysteroid dehydrogenase/Delta 5-->4-isomerase (Q5IFP1)
- Comamonas testosteroni (Pseudomonas testosteroni): ksi, Steroid Delta-isomerase (P00947)
- Equus caballus (Horse): HSD3B, 3 beta-hydroxysteroid dehydrogenase/Delta 5-->4-isomerase (O46516)
- Fowlpox virus (strain NVSL) (FPV): FPV046, 3 beta-hydroxysteroid dehydrogenase/Delta 5-->4-isomerase (Q67477)
- Macaca mulatta (Rhesus macaque): HSD3B1, 3 beta-hydroxysteroid dehydrogenase/Delta 5-->4-isomerase type 1 (P27365; by similarity)
- Mesocricetus auratus (Golden hamster): HSD3B1, 3 beta-hydroxysteroid dehydrogenase/Delta 5-->4-isomerase type 1 (Q60555; by similarity); HSD3B2, 3 beta-hydroxysteroid dehydrogenase/Delta 5-->4-isomerase type 2 (Q64421; by similarity)
- Monkeypox virus (MPXV): OPG174, 3 beta-hydroxysteroid dehydrogenase/Delta 5-->4-isomerase (A0A7H0DNE2; by similarity)
- Mus musculus (Mouse): Hsd3b6, 3 beta-hydroxysteroid dehydrogenase/Delta 5-->4-isomerase type 6 (O35469); Hsd3b1, 3 beta-hydroxysteroid dehydrogenase/Delta 5-->4-isomerase type 1 (P24815; by similarity); Hsd3b2, 3 beta-hydroxysteroid dehydrogenase/Delta 5-->4-isomerase type 2 (P26149; by similarity); Hsd3b3, 3 beta-hydroxysteroid dehydrogenase/Delta 5-->4-isomerase type 3 (P26150)
- Mycobacterium tuberculosis (strain CDC 1551 / Oshkosh): MT1137, 3 beta-hydroxysteroid dehydrogenase/Delta 5-->4-isomerase (P9WQP6; by similarity)
- Nocardioides simplex (Arthrobacter simplex): ksdI, Steroid Delta-isomerase (P77816)
- Pseudomonas putida (Arthrobacter siderocapsulatus): ksi, Steroid Delta-isomerase (P07445)
- Sus scrofa (Pig): HSD3B, 3 beta-hydroxysteroid dehydrogenase/Delta 5-->4-isomerase (Q9N119)
- Vaccinia virus (strain Ankara) (VACV): OPG174, 3 beta-hydroxysteroid dehydrogenase/Delta 5-->4-isomerase (O57245; by similarity)
- Vaccinia virus (strain Copenhagen) (VACV): OPG174, 3 beta-hydroxysteroid dehydrogenase/Delta 5-->4-isomerase (P21097; by similarity)
- Vaccinia virus (strain Western Reserve) (VACV) (Vaccinia virus (strain WR)): OPG174, 3 beta-hydroxysteroid dehydrogenase/Delta 5-->4-isomerase (P26670)
- Variola virus (isolate Human/India/Ind3/1967) (VARV) (Smallpox virus): OPG174, 3 beta-hydroxysteroid dehydrogenase/Delta 5-->4-isomerase (Q89187; by similarity)

Literature: PMID:17651430, PMID:10822008, PMID:21710970, PMID:10194345, PMID:15381400, PMID:17630785
